Caption: Scheme of metabolic switching in M. hominis , leading to the formation of typical colonies (TCs) or mini colonies (MCs).
Paper: Thymidine utilisation pathway is a novel phenotypic switch of Mycoplasma hominis . Gleb Yu. Fisunov, et al. J Med Microbiol. 2022;71(1):001468. PMC8895549, F8
Pathway figure: Thymidine utilisation pathway is a novel phenotypic switch of Mycoplasma hominis
